Pathway: 7,8-dihydroneopterin triphosphate biosynthesis
Organism: Shewanella baltica (strain OS195)

Class: Cofactor biosynthesis

Sub-pathway: 7,8-dihydroneopterin triphosphate from GTP
Step 1 of 1: GTP cyclohydrolase 1, gene folE (Sbal195_0383), UniProt A9KXZ9, EC 3.5.4.16
  GTP + H2O = 7,8-dihydroneopterin 3'-triphosphate + formate + H(+) [RHEA:17473]
  Evidence for the pathway: by sequence model
